Published model iCB925: Nicotinate and nicotinamide metabolism
Organism: an organism that the file does not name
1 reaction and 1 gene.
The model file names no subsystems; reactions are grouped by the subsystem or pathway that their identifiers have in BiGG, VMH, KEGG or MetaCyc, so a group may be only a fragment of its pathway.

- nicrnt + ppi <=> h + nac + prpp in the cytoplasm. NAPRTase (rev) (EC 2.4.2.11), encoded by Cbei_1338.